Duoxa1 (MGI:MGI:2384861)
GO-CAM causal activity model. Organism: Mus musculus.

Annotated activities:
- Duoxa1 acts causally upstream of or within regulation of inflammatory response [genetic interaction: PMID 23770197]
- Duoxa1 acts causally upstream of or within hydrogen peroxide metabolic process [genetic interaction: PMID 23770197]
- Duoxa1 acts causally upstream of or within positive regulation of neuron differentiation [mutant phenotype: PMID 20233719]
- Duoxa1 acts causally upstream of or within positive regulation of reactive oxygen species metabolic process [genetic interaction: PMID 20233719]
- Duoxa1 acts causally upstream of or within regulation of thyroid hormone generation [genetic interaction: PMID 22301785]
- Duoxa1 has protein binding; input Duox1 [physical interaction: PMID 20233719]
Other statements:
- Duoxa1 (located in plasma membrane) [direct assay: PMID 20233719]